Organism: Homo sapiens

Subunits
Cullin-3 (CUL3, UniProt Q13618). Core component of multiple cullin-RING-based BCR (BTB-CUL3-RBX1) E3 ubiquitin-protein ligase complexes which mediate the ubiquitination and subsequent proteasomal degradation of target proteins. As a scaffold protein may contribute to catalysis through positioning of the substrate and the ubiquitin-conjugating enzyme. The E3 ubiquitin-protein ligase activity of the complex is dependent on the neddylation of the cullin subunit and is inhibited by the association of the deneddylated cullin subunit with TIP120A/CAND1 (By similarity). The functional specificity of the BCR complex depends on the BTB domain-containing protein as the substrate recognition component. BCR(KLHL42) is involved in ubiquitination of KATNA1. BCR(SPOP) is involved in ubiquitination of BMI1/PCGF4, BRMS1, H2AFY and DAXX, GLI2 and GLI3. Can also form a cullin-RING-based BCR (BTB-CUL3-RBX1) E3 ubiquitin-protein ligase complex containing homodimeric SPOPL or the heterodimer formed by SPOP and SPOPL; these complexes have lower ubiquitin ligase activity. BCR(KLHL9-KLHL13) controls the dynamic behavior of AURKB on mitotic chromosomes and thereby coordinates faithful mitotic progression and completion of cytokinesis. BCR(KLHL12) is involved in ER-Golgi transport by regulating the size of COPII coats, thereby playing a key role in collagen export, which is required for embryonic stem (ES) cells division: BCR(KLHL12) acts by mediating monoubiquitination of SEC31 (SEC31A or SEC31B). BCR(KLHL3) acts as a regulator of ion transport in the distal nephron; by mediating ubiquitination of WNK4. The BCR(KLHL20) E3 ubiquitin ligase complex is involved in interferon response and anterograde Golgi to endosome transport: it mediates both ubiquitination leading to degradation and 'Lys-33'-linked ubiquitination (PubMed:20389280, PubMed:21840486, PubMed:21670212, PubMed:24768539). The BCR(KLHL21) E3 ubiquitin ligase complex regulates localization of the chromosomal passenger complex (CPC) from chromosomes to the spindle midzone in anaphase and mediates the ubiquitination of AURKB. The BCR(KLHL22) ubiquitin ligase complex mediates monoubiquitination of PLK1, leading to PLK1 dissociation from phosphoreceptor proteins and subsequent removal from kinetochores, allowing silencing of the spindle assembly checkpoint (SAC) and chromosome segregation. The BCR(KLHL25) ubiquitin ligase complex is involved in translational homeostasis by mediating ubiquitination and subsequent degradation of hypophosphorylated EIF4EBP1 (4E-BP1). Involved in ubiquitination of cyclin E and of cyclin D1 (in vitro) thus involved in regulation of G1/S transition. Involved in the ubiquitination of KEAP1, ENC1 and KLHL41. In concert with ATF2 and RBX1, promotes degradation of KAT5 thereby attenuating its ability to acetylate and activate ATM.
Death domain-associated protein 6 (DAXX, UniProt Q9UER7). Transcription corepressor known to repress transcriptional potential of several sumoylated transcription factors. Down-regulates basal and activated transcription. Its transcription repressor activity is modulated by recruiting it to subnuclear compartments like the nucleolus or PML/POD/ND10 nuclear bodies through interactions with MCSR1 and PML, respectively. Seems to regulate transcription in PML/POD/ND10 nuclear bodies together with PML and may influence TNFRSF6-dependent apoptosis thereby. Inhibits transcriptional activatiopn of PAX3 and ETS1 through direct protein-protein interactions. Modulates PAX5 activity; the function seems to involve CREBBP. Acts as an adapter protein in a MDM2-DAXX-USP7 complex by regulating the RING-finger E3 ligase MDM2 ubiquitination activity. Under non-stress condition, in association with the deubiquitinating USP7, prevents MDM2 self-ubiquitination and enhances the intrinsic E3 ligase activity of MDM2 towards TP53, thereby promoting TP53 ubiquitination and subsequent proteasomal degradation. Upon DNA damage, its association with MDM2 and USP7 is disrupted, resulting in increased MDM2 autoubiquitination and consequently, MDM2 degradation, which leads to TP53 stabilization. Acts as histone chaperone that facilitates deposition of histone H3.3. Acts as targeting component of the chromatin remodeling complex ATRX:DAXX which has ATP-dependent DNA translocase activity and catalyzes the replication-independent deposition of histone H3.3 in pericentric DNA repeats outside S-phase and telomeres, and the in vitro remodeling of H3.3-containing nucleosomes. Does not affect the ATPase activity of ATRX but alleviates its transcription repression activity. Upopn neuronal activation asociates with regulatory elements of selected immediate early genes where it promotes deposition of histone H3.3 which may be linked to transcriptional induction of these genes. Required for the recruitment of histone H3.3:H4 dimers to PML-nuclear bodies (PML-NBs); the process is independent of ATRX and facilitated by ASF1A; PML-NBs are suggested to function as regulatory sites for the incorporation of newly synthesized histone H3.3 into chromatin. In case of overexpression of centromeric histone variant CENPA (as found in various tumors) is involved in its mislocalization to chromosomes; the ectopic localization involves a heterotypic tetramer containing CENPA, and histones H3.3 and H4 and decreases binding of CTCF to chromatin. Proposed to mediate activation of the JNK pathway and apoptosis via MAP3K5 in response to signaling from TNFRSF6 and TGFBR2. Interaction with HSPB1/HSP27 may prevent interaction with TNFRSF6 and MAP3K5 and block DAXX-mediated apoptosis. In contrast, in lymphoid cells JNC activation and TNFRSF6-mediated apoptosis may not involve DAXX. Shows restriction activity towards human cytomegalovirus (HCMV).
Speckle-type POZ protein (SPOP, UniProt O43791). Component of a cullin-RING-based BCR (BTB-CUL3-RBX1) E3 ubiquitin-protein ligase complex that mediates the ubiquitination of target proteins, leading most often to their proteasomal degradation. In complex with CUL3, involved in ubiquitination and proteasomal degradation of BRMS1, DAXX, PDX1/IPF1, GLI2 and GLI3. In complex with CUL3, involved in ubiquitination of H2AFY and BMI1; this does not lead to their proteasomal degradation. Inhibits transcriptional activation of PDX1/IPF1 targets, such as insulin, by promoting PDX1/IPF1 degradation. The cullin-RING-based BCR (BTB-CUL3-RBX1) E3 ubiquitin-protein ligase complex containing homodimeric SPOP has higher ubiquitin ligase activity than the complex that contains the heterodimer formed by SPOP and SPOPL.

Enzyme or complex: Ubiquitin E3 ligase (SPOP, DAXX, CUL3)